Enzyme: T4 deoxyribonuclease IV
EC 3.1.21.9
Class: Hydrolases > Acting on ester bonds > Endodeoxyribonucleases producing 5'-phosphomonoesters
Also called: T4 endonuclease IV; EndoIV (ambiguous); denB (gene name)

Reaction:
  Endonucleolytic cleavage of the 5' phosphodiester bond of deoxycytidine in single-stranded DNA.

Comment:
  This phage T4 enzyme is involved in degradation of host DNA. The enzyme does not cleave double-stranded DNA or native T4 DNA, which contains 5-hydroxymethylcytosine instead of cytosine.

Orthologs:
  Straboviridae deoxyribonuclease IV (denB, K20842)

History:
  EC 3.1.21.9 created 2014

References:
  Sadowski PD and Hurwitz J. Enzymatic breakage of deoxyribonucleic acid. II. Purification and properties of endonuclease IV from T4 phage-infected Escherichia coli. J Biol Chem 244:6192-8 (1969) PMID:4900512
  Ling V. Partial digestion of 32P-fd DNA with T(4) endonuclease IV. FEBS Lett 19:50-54 (1971) PMID:11946172
  Sadowski PD and Bakyta I. T4 endonuclease IV. Improved purification procedure and resolution from T4 endonuclease 3. J Biol Chem 247:405-12 (1972) PMID:4550601
  Bernardi A et al. Preparation and specificity of endonuclease IV induced by bacteriophage T4. Eur J Biochem 66:175-9 (1976) PMID:782881
  Hirano N et al. Biochemical analysis of the substrate specificity and sequence preference of endonuclease IV from bacteriophage T4, a dC-specific endonuclease implicated in restriction of dC-substituted T4 DNA synthesis. Nucleic Acids Res 34:4743-51 (2006) PMID:16971463
  Ohshima H et al. A hexanucleotide sequence (dC1-dC6 tract) restricts the dC-specific cleavage of single-stranded DNA by endonuclease IV of bacteriophage T4. Nucleic Acids Res 35:6681-9 (2007) PMID:17940096
